# DVU3305 - Desulfovibrionales

Organism: Desulfovibrionales
Source: RegPrecise 3
Regulator type: Transcription factor
Genomes: Desulfovibrio vulgaris Hildenborough (8 genes); Desulfovibrio vulgaris str. Miyazaki F (8 genes); Desulfohalobium retbaense DSM 5692 (1 genes); Desulfomicrobium baculatum DSM 4028 (8 genes); Desulfovibrio salexigens DSM 2638 (2 genes); Desulfovibrio magneticus RS-1 (5 genes)
Most common sites: TGTTGCGATATGCAACA, TGCTGCATAATGCAACA, TGTTGCATTATGCAGCA, TGTTGCATATCGCAACA, TGTTGCAAAGTGCAACG, CGTTGCGAAATGCAACG

Regulated gene orthologs, most conserved first:
- lon (ATP-dependent protease, response regulator receiver protein): 1 of 6 genomes (DVU3303)
- atoC (two component, sigma54 specific, transcriptional regulator, Fis family): 1 of 6 genomes (DVU3305)

Regulator family: Fis
